Central metabolism of C. albicans is altered by L. rhamnosus colonization
Lactobacillus rhamnosus colonisation antagonizes Candida albicans by forcing metabolic adaptations that compromise pathogenicity. Raquel Alonso-Roman, et al. Nat Commun. 2022;13:3192. PMC9184479, F6

Reactions associated to glycolysis, TCA cycle, oxidative phosphorylation are indicated, as well as relationships with additional metabolic pathways (pentose phosphate pathway, nitrogenated bases, sulfur metabolism, butanoate, propanoate, and pantothenate, CoA, β-Alanine and glutathione metabolism). Information on metabolome (12 h) and transcriptomic (24 h) data are combined with in silico genome-wide metabolic flux predictions (12 h). Dotted arrows represent several combined reactions. For the reaction abbreviations see Table .

Text mining of the figure suggests these Homo sapiens genes: GPI, GAPDH, MAL, HLA-DRB1, ALPL, CS, CIT
